# L-serine---[L-seryl-carrier protein] ligase
EC 6.2.1.72
Class: Ligases > Forming carbon-sulfur bonds > Acid-thiol ligases
Systematic name: L-serine:[L-seryl-carrier protein] ligase (AMP-forming)
Also called: entF (gene name); zmaJ (gene name); gdnB (gene name); serine-activating enzyme

## Reaction
* ATP + L-serine + holo-[L-seryl-carrier protein] = AMP + diphosphate + L-seryl-[L-seryl-carrier protein] (overall reaction)
* (1a) ATP + L-serine = diphosphate + (L-seryl)adenylate
* (1b) (L-seryl)adenylate + holo-[L-seryl-carrier protein] = AMP + L-seryl-[L-seryl-carrier protein]

## Reactions in KEGG
* (L-Seryl)adenylate + Peptidyl-carrier protein <=> AMP + L-Seryl-[peptidyl-carrier protein] (R12780)
* ATP + L-Serine + Peptidyl-carrier protein <=> AMP + Diphosphate + L-Seryl-[peptidyl-carrier protein] (R12781)
* ATP + L-Serine <=> Diphosphate + (L-Seryl)adenylate (R12779)

## Substrates
* ATP; L-serine; holo-[L-seryl-carrier protein]; (L-seryl)adenylate

## Products
* AMP; diphosphate; L-seryl-[L-seryl-carrier protein]; (L-seryl)adenylate

## Pathways
* Biosynthesis of siderophore group nonribosomal peptides (map01053)

## Comment
* The adenylation domain of the enzyme catalyses the activation of L-serine to (L-seryl)adenylate, followed by the transfer of the activated compound to the free thiol of a phosphopantetheine arm of a peptidyl-carrier protein domain. The peptidyl-carrier protein domain may be part of the same protein, or of a different protein. This activity is often found as part of a larger non-ribosomal peptide synthase.

## Orthologs
* L-serine---[L-seryl-carrier protein] ligase (entF, K02364): E. coli entF

## History
* EC 6.2.1.72 created 2021

## References
* Pettis GS and McIntosh MA. Molecular characterization of the Escherichia coli enterobactin cistron entF and  coupled expression of entF and the fes gene. J Bacteriol 169:4154-62 (1987) PMID:3040679
* Rusnak F et al. Biosynthesis of the Escherichia coli siderophore enterobactin: sequence of the entF gene, expression and purification of EntF, and analysis of covalent phosphopantetheine. Biochemistry 30:2916-27 (1991) PMID:1826089
* Reichert J et al. Characterization of EntF as a serine-activating enzyme. Protein Sci 1:549-56 (1992) PMID:1338974
* Ehmann DE et al. The EntF and EntE adenylation domains of Escherichia coli enterobactin synthetase: sequestration and selectivity in acyl-AMP transfers to thiolation domain cosubstrates. Proc Natl Acad Sci U S A 97:2509-14 (2000) PMID:10688898
* Chan YA et al. Hydroxymalonyl-acyl carrier protein (ACP) and aminomalonyl-ACP are two additional type I polyketide synthase extender units. Proc Natl Acad Sci U S A 103:14349-54 (2006) PMID:16983083
* Frueh DP et al. Dynamic thiolation-thioesterase structure of a non-ribosomal peptide synthetase. Nature 454:903-6 (2008) PMID:18704088
